Pathway figure: Enzymatic complexes across scales
Paper: Enzymatic complexes across scales. Panagiotis L. Kastritis, et al. Essays Biochem. 2018 Oct 26;62(4):501-514. PMC6204551, F4

Caption: (A) Simplified schematic of glycolysis and acronyms of participating enzymes. (B) A hypothesized glycolytic metabolon, where enzymes are interacting, shuttling the intermediates from an active site to another, while enzymatic domains are scaffolded on F-actin. Such a structure represents a classical metabolon which incorporates a full metabolic pathway. (C) Localization of the glycolytic metabolon in cells. The glycolytic metabolon has been identified close to plasma membrane of erythrocytes, in specialized organelles in trypanosomes (glycosome), close to mitochondria and on actin or tubulin filaments or formed under cellular stress in yeast. In addition, co-localization of glycolytic enzymes has been identified in HeLa cells, and during e.g. cancer cell metastasis, relocalization has been observed of glycolytic enzymes to aid cell motility. Finally, the glycolytic metabolon has been found to be localized close to synapses in the brain as a cluster of glycolytic enzymes (for details see text).
